Category: Syndactyly
Organism: Homo sapiens
Source: DisGeNet, disease

Members (5):
1. FZD4, HOXD13, JAG2, LRP4, NEDD4L